Organism: Mus musculus

Receptors in cell-cell communication lists:
- [this ligand] (Endothelial cell-selective adhesion molecule): listed by Baccin 2020, CellChatDB v2, ConnectomeDB2025, NicheNet v1; [this ligand] signalling; cell-cell contact; KEGG: mmu04514; membrane ligand; curators' verdict: correct; PMID 11279107

Ligand: Esam
Protein name: Endothelial cell-selective adhesion molecule